transcription initiation factor TFIIH subunit 1
KEGG ortholog K03141
Symbol: TFIIH1, GTF2H1, TFB1

[Pathways]
- Basal transcription factors (map03022)
- Nucleotide excision repair (map03420)
- Viral carcinogenesis (map05203)

[Functional classification]
- KEGG Orthology (KO) > Brite Hierarchies > Protein families: genetic information processing > Transcription machinery
- KEGG Orthology (KO) > Brite Hierarchies > Protein families: genetic information processing > DNA repair and recombination proteins
- Transcription machinery > Eukaryotic type > RNA polymerase II system > Basal transcription factors > TFIIH
- DNA repair and recombination proteins > Eukaryotic type > SSBR (single strand breaks repair) > NER (nucleotide excision repair) > TFIIH complex

[Genes in model organisms]
- Homo sapiens (human): GTF2H1
- Mus musculus (house mouse): Gtf2h1
- Drosophila melanogaster (fruit fly): Tfb1
- Caenorhabditis elegans (nematode): gtf-2H1
- Saccharomyces cerevisiae (budding yeast): TFB1
- Arabidopsis thaliana (thale cress): AT1G55750, AT3G61420
- Rattus norvegicus (rat): Gtf2h1
- Danio rerio (zebrafish): gtf2h1
- Schizosaccharomyces pombe (fission yeast): tfb1
- Oryza sativa japonica (Japanese rice): 4345313

[Cross-references]
- GO: 0016251

[References]
- Svejstrup JQ et al. RNA polymerase transcription factor IIH holoenzyme from yeast. J Biol Chem 269:28044-8 (1994) PMID:7961739
- Sung P et al. Reconstitution of TFIIH and requirement of its DNA helicase subunits, Rad3 and Rad25, in the incision step of nucleotide excision repair. J Biol Chem 271:10821-6 (1996) PMID:8631896
